Pathway figure: Identification of novel MYB transcription factors involved in the isoflavone biosynthetic pathway by using the combination screening system with agroinfiltration and hairy root transformation
Paper: Identification of novel MYB transcription factors involved in the isoflavone biosynthetic pathway by using the combination screening system with agroinfiltration and hairy root transformation. Md. Abdur Rauf Sarkar, et al. Plant Biotechnol (Tokyo). 2019 Dec 25;36(4):241-251. PMC6978502, F1
